Malonyl-CoA biosynthesis in Pelotomaculum thermopropionicum (strain DSM 13744 / JCM 10971 / SI)

Class: Lipid metabolism

Sub-pathway: malonyl-CoA from acetyl-CoA
Step 1 of 1: Acetyl-coenzyme A carboxylase carboxyl transferase subunit beta, gene accD (PTH_2217), UniProt A5D014, EC 2.1.3.15
  N(6)-carboxybiotinyl-L-lysyl-[protein] + acetyl-CoA = N(6)-biotinyl-L-lysyl-[protein] + malonyl-CoA [RHEA:54728]
  Cofactors: Zn(2+)
  Location: Cytoplasm
  Evidence for the pathway: by sequence model
